4-isopropenyl-7-methyloxepan-2-one (cpd22123) in ModelSEED biochemistry

formula C10H16O2, charge 0, mass 168.0; SMILES C=C(C)C1CCC(C)OC(=O)C1; InChIKey DNWZWUWUDAGNJB-UHFFFAOYSA-N

Synonyms: 7-methyl-4-(1-methylethen-1-yl)oxepan-2-one; 7-methyl-4-(1-methylethenyl)oxepan-2-one; 7-methyl-4-(prop-1-en-2-yl)oxepan-2-one; a 4-isopropenyl-7-methyloxepan-2-one

MetaCyc 4-isopropenyl-7-methyloxepan-2-one; ChEBI 50238

Formed in:
- NADPH + O2 + H+ + Dihydrocarvones => H2O + NADP + 4-isopropenyl-7-methyloxepan-2-one (rxn25537, EC 1.14.13.105)
- NADPH + O2 + H+ + Menth-8-en-2-one => H2O + NADP + 4-isopropenyl-7-methyloxepan-2-one (rxn50073)
Consumed in:
- H2O + 4-isopropenyl-7-methyloxepan-2-one => H+ + 6-Hydroxy-3-isopropenylheptanoates (rxn25538, EC 3.1.1.83)